A biochemical reaction

[Equation]
Malonate <=> Acetate + CO2

[Compounds]
CO2 (C00011, CO2)
Acetate (C00033, C2H4O2)
Malonate (C00383, C3H4O4)

[Substrate-product pairs]
Acetate / Malonate (RC02550)

This reaction is malonate carboxy-lyase (biotin-independent/biotin-dependent).
KEGG reaction R09483

[Enzymes]
biotin-independent malonate decarboxylase (EC 4.1.1.88)

[Comment]
multi-step reaction
see R08944+R09482

[Cross-references]
RHEA: 25899
